death on curing protein
KEGG ortholog K07341
Symbol: doc

Functional classification
- KEGG Orthology (KO) > Brite Hierarchies > Protein families: signaling and cellular processes > Prokaryotic defense system
- Prokaryotic defense system > Toxin-antitoxin system (TA system) > Type II TA system > Doc-Phd

Cross-references
- COG: COG3654

References
- Lehnherr H et al. Plasmid addiction genes of bacteriophage P1: doc, which causes cell death on curing of prophage, and phd, which prevents host death when prophage is retained. J Mol Biol 233:414-28 (1993) PMID:8411153
- Zhao X and Magnuson RD. Percolation of the phd repressor-operator interface. J Bacteriol 187:1901-12 (2005) doi:10.1128/JB.187.6.1901-1912.2005
